L-arabinose degradation via L-ribulose in Salmonella enteritidis PT4 (strain P125109)

Class: Carbohydrate degradation

Sub-pathway: D-xylulose 5-phosphate from L-arabinose (bacterial route)
Step 1 of 3: L-arabinose isomerase, gene araA (SEN0103), UniProt B5R1T9, EC 5.3.1.4
  beta-L-arabinopyranose = L-ribulose [RHEA:14821]
  Cofactors: Mn(2+)
  Evidence for the pathway: by sequence model
Step 2 of 3: Ribulokinase, gene araB (SEN0104), UniProt B5R1U0, EC 2.7.1.16
  D-ribulose + ATP = D-ribulose 5-phosphate + ADP + H(+) [RHEA:17601]
  L-ribulose + ATP = L-ribulose 5-phosphate + ADP + H(+) [RHEA:22072]
  Evidence for the pathway: by sequence model
